# ABL1-CTTN-MYLK complex

Organism: Homo sapiens
Source: CORUM
Cell line: Human pulmonary artery endothelial cells (HPAEC)
Purification: coimmunoprecipitation; Identification by mass spectrometry
Reference: PMID 20861316

Tyrosine phosphorylation of nmMLCK increased kinase activity, reversed nmMLCK-mediated inhibition of Arp2/3-mediated actin polymerization, and enhanced binding to the critical actin-binding phosphotyrosine protein, cortactin. The association of c-Abl, nmMLCK (non-muscle), and cortactin is increased in endothelial cells (ECs) during sphingosine 1-phosphate (S1P)-induced barrier enhancement. Reduced c-Abl expression in EC (siRNA) markedly attenuated S1P-mediated cortical actin formation, reduced the EC modulus of elasticity (assessed by atomic force microscopy), reduced nmMLCK and cortactin tyrosine phosphorylation, and attenuated S1P-mediated barrier enhancement (PMID: 20861316). MYLK has been defined as non-muscle isoform, nmMYLK.

Subunits (3):
- ABL1 (ABL proto-oncogene 1, non-receptor tyrosine kinase): Tyrosine-protein kinase ABL1
- CTTN (cortactin): Src substrate cortactin
- MYLK (myosin light chain kinase): Myosin light chain kinase, smooth muscle

Synonyms: c-Abl-cortactin-nmMLCK complex
Functions: protein tyrosine kinase activity; cytoskeleton organization; establishment of endothelial barrier; protein tyrosine kinase binding
Disease: nmMLCK plays a role in inflammatory processes. Several polymorphisms in the nmMLCK gene (MYLK) are highly associated with susceptibility to acute inflammatory states such as acute lung injury/acute respiratory distress syndrome (ALI/ARDS) and asthma (PMID: 20861316).
Drugs: Dasatinib is a c-Abl inhibitor (PMID: 20861316). Dasatinib binds both active and inactive conformations of Abl; therefore, compared with imatinib, dasatinib exhibits increased potency but reduced selectivity. The spectrum of dasatinib inhibitory activity also includes ephrin family kinases, PDGFR-b and c-KIT (PMID: 17591830).
